Szappanos2011_GeneticInteractionNetwork_YeastMetabolism (BioModels MODEL1107190000): Histidine Metabolism
Organism: Saccharomyces cerevisiae
14 reactions and 16 genes.

1. allantoinase reversible reaction (ALLTNr), EC 3.5.2.5
   Allantoin + H2O <-> Allantoate + H  (cytosol)
   Genes: DAL1

2. Allantoate amidinohydrolase reversible (ALLTAHr), EC 3.5.3.4
   Allantoate + H2O <-> Ureidoglycolate + Urea  (cytosol)
   Genes: DAL2

3. Ureidoglycolate hydrolase (UGLYCHr), EC 3.5.3.19
   2 H + H2O + Ureidoglycolate <-> CO2 + Glyoxylate + 2 Ammonium  (cytosol)
   Genes: DAL3

4. phosphoribosylpyrophosphate synthetase (PRPPS), EC 2.7.6.1
   ATP + alpha D Ribose 5 phosphate <-> AMP + H + 5 Phospho alpha D ribose 1 diphosphate  (cytosol)
   Genes: PRS2 or PRS5 or PRS4 or PRS3 or PRS1

5. ATP phosphoribosyltransferase (ATPPRT), EC 2.4.2.17
   ATP + 5 Phospho alpha D ribose 1 diphosphate -> Diphosphate + 1 5 Phosphoribosyl ATP  (cytosol)
   Genes: HIS1

6. phosphoribosyl ATP pyrophosphatase (PRATPP), EC 3.6.1.31
   H2O + 1 5 Phosphoribosyl ATP -> H + Diphosphate + 1 5 Phosphoribosyl AMP  (cytosol)
   Genes: HIS4

7. phosphoribosyl AMP cyclohydrolase (PRAMPC), EC 3.5.4.19
   H2O + 1 5 Phosphoribosyl AMP -> 1 5 Phosphoribosyl 5 5 phosphoribosylamino methylideneaminoimidazole 4 carboxamide  (cytosol)
   Genes: HIS4

8. 1 5 phosphoribosyl 5 5 phosphoribosylamino methylideneamino imidazole 4 carboxamide isomerase irreversible (PRMICIi), EC 5.3.1.16
   1 5 Phosphoribosyl 5 5 phosphoribosylamino methylideneaminoimidazole 4 carboxamide -> 5 5 phospho 1 deoxyribulos 1 ylamino methylideneamino 1 5 phosphoribosyl imidazole 4 carboxamide  (cytosol)
   Genes: HIS6

9. Imidazole glycerol 3 phosphate synthase (IG3PS), EC 2.4.2.-, 4.1.3.-, 4.3.2.
   L Glutamine + 5 5 phospho 1 deoxyribulos 1 ylamino methylideneamino 1 5 phosphoribosyl imidazole 4 carboxamide -> 5 Amino 1 5 Phospho D ribosyl imidazole 4 carboxamide + D erythro 1 Imidazol 4 yl glycerol 3 phosphate + L Glutamate + H  (cytosol)
   Genes: HIS7

10. imidazoleglycerol phosphate dehydratase (IGPDH), EC 4.2.1.19
   D erythro 1 Imidazol 4 yl glycerol 3 phosphate -> H2O + 3 Imidazol 4 yl 2 oxopropyl phosphate  (cytosol)
   Genes: HIS3

11. histidinol phosphate transaminase (HSTPT), EC 2.6.1.9
   L Glutamate + 3 Imidazol 4 yl 2 oxopropyl phosphate -> 2 Oxoglutarate + L Histidinol phosphate  (cytosol)
   Genes: HIS5

12. histidinol phosphatase (HISTP), EC 3.1.3.15
   H2O + L Histidinol phosphate -> L Histidinol + Phosphate  (cytosol)
   Genes: HIS2

13. histidinol dehydrogenase (HISTD), EC 1.1.1.23
   H2O + L Histidinol + 2 NAD+ -> 3 H + L Histidine + 2 Nicotinamide adenine dinucleotide reduced  (cytosol)
   Genes: HIS4

14. hnRNP arginine N methyltransferase (ARMT), EC 2.1.1.-
   S Adenosyl L methionine + L Histidine -> N pai Methyl L histidine + S Adenosyl L homocysteine + H  (cytosol)
   Genes: HMT1

Genes: DAL2, DAL1, HMT1, HIS1, HIS4, HIS2, HIS5, HIS7, HIS3, HIS6, PRS2, PRS5, PRS4, PRS3, PRS1, DAL3